MNXR132867: cytokinin dehydrogenase

Reaction: Reduced acceptor (MNXM1102420) + 3-methyl-2-butenal (MNXM1359) + adenine (MNXM168) = scopoletin (MNXM3357) + N(6)-dimethylallyladenine (MNXM727256) + H2O (WATER)
Not balanced or not checked.
EC numbers: 1.5.99.12 (cytokinin dehydrogenase)

The same reaction in each source database:
- SABIO-RK 6669: H2O + Scopoletin + N6-(delta2-Isopentenyl)-adenine = Adenine + Reduced acceptor + 3-Methylbut-2-enal
